EC 2.8.3.12, glutaconate CoA-transferase (SABIO-RK enzyme)
Other names: acetyl-CoA:(E)-glutaconate CoA-transferase
Class: Transferases > Transferring sulfur-containing groups > CoA-transferases

Reactions measured:
- Acetyl-CoA + (E)-Glutaconate <-> Acetate + Glutaconyl-1-CoA
- Acetyl-CoA + 2-Hydroxyglutarate <-> Acetate + 2-Hydroxyglutaryl-CoA
- Acetyl-CoA + Acrylate <-> Acetate + Acryloyl-CoA
- Acetyl-CoA + Propanoate <-> Acetate + Propanoyl-CoA
- Acetate + Glutaryl-CoA <-> Acetyl-CoA + Glutarate
- Glutaryl-CoA + (E)-Glutaconate <-> Glutarate + Glutaconyl-1-CoA
- Acetyl-CoA + 2-Butenoate <-> Acetate + Crotonoyl-CoA
- Acetyl-CoA + Isocrotonate <-> Acetate + Isocrotonoyl-CoA
- (E)-Glutaconate + Acetyl-dephospho-CoA <-> Acetate + Glutaconyl-dephospho-CoA
- (R)-2-Hydroxyglutarate + Glutaconyl-1-CoA <-> (E)-Glutaconate + (R)-2-Hydroxyglutaryl-CoA
- (S)-2-Hydroxyglutarate + Glutaconyl-1-CoA <-> (E)-Glutaconate + (S)-2-Hydroxyglutaryl-CoA
- Glutaconyl-1-CoA + 3-Hydroxyglutarate <-> (E)-Glutaconate + 3-Hydroxyglutaryl-CoA
- Adipate + Glutaconyl-1-CoA <-> (E)-Glutaconate + Adipyl-CoA
- Propanoate + Glutaconyl-1-CoA <-> Propanoyl-CoA + (E)-Glutaconate
- Butanoate + Glutaconyl-1-CoA <-> Butanoyl-CoA + (E)-Glutaconate